Relations of Homo sapiens GRHL3 in PhosphoSitePlus, through Pathway Commons

GRHL3 has its phosphorylation controlled by MAPK14 [PMID 29702134].